Eumelanin synthesis pathway and gene duplications in vertebrates
Evolution of pigment synthesis pathways by gene and genome duplication in fish. Ingo Braasch, et al. BMC Evol Biol. 2007;7:74-74. PMC1890551, F1

Eumelanin synthesis pathway and gene duplications in vertebrates. Eumelanin is synthesized from tyrosine within the melanosome of melanophores. This requires members of the Tyrosinase family (TYR, DCT, TYRP1) and probably Silver (SILV). Three melanosomal transporters (OCA2, AIM1 and SLC24A5) are crucial for proper melanin synthesis. Red indicates duplications during the fish-specific genome duplication.

Possible Homo sapiens genes, matched automatically to the figure's text: OCA2, DCT, TYRP1
